Data on one enzyme class from the literature (BRENDA) (part 10 of 15)
Reaction: protein glutamine + alkylamine = protein N5-alkylglutamine + NH3

Kanchan, K.; Erguelen, E.; Kiraly, R.; Simon-Vecsei, Z.; Fuxreiter, M.; Fesues, L. Identification of a specific one amino acid change in recombinant human transglutaminase 2 that regulates its activity and calcium sensitivity (2013), Biochem. J., 455, 261-272.
Organisms: Homo sapiens
Natural substrates and products: [protein]-L-glutamine + alkylamine -> [protein]-N5-alkyl-L-glutamine + NH3
Substrates and products: 2-aminobenzoyl-APE(gamma-Cad-2,4-dinitrophenyl)QEA + Gly-OMe -> ?; 5-(biotinamido)pentylamine + N,N-dimethylated casein -> ? + NH3; alpha2 plasmin inhibitor + ? -> ?
Metals and ions: Ca2+ (dependent on)
KM: 1.9 mM for alpha2 plasmin inhibitor (at pH 7.5 and 37°C)
Variants: G224V (the mutation increases the enzyme's calcium-binding affinity and transamidation activity 10fold and isopeptidase activity severalfold)
Thermal stability: 45 °C (melting temperature)
Cloning: expressed in Escherichia coli Rosetta 2 cells
Purification: Ni-NTA column chromatography

Fernandes, C.G.; Placido, D.; Lousa, D.; Brito, J.A.; Isidro, A.; Soares, C.M.; Pohl, J.; Carrondo, M.A.; Archer, M.; Henriques, A.O. Structural and functional characterization of an ancient bacterial transglutaminase sheds light on the minimal requirements for protein cross-linking (2015), Biochemistry, 54, 5723-5734.
Organisms: Bacillus subtilis
Natural substrates and products: [protein]-L-glutamine + alkylamine -> [protein]-N5-alkyl-L-glutamine + NH3

Arockiaraj, J.; Gnanam, A.J.; Palanisamy, R.; Kumaresan, V.; Bhatt, P.; Thirumalai, M.K.; Roy, A.; Pasupuleti, M.; Kasi, M.; Sathyamoorthi, A.; Arasu, A. A prawn transglutaminase: molecular characterization and biochemical properties (2013), Biochimie, 95, 2354-2364.
Organisms: Macrobrachium rosenbergii
Natural substrates and products: [protein]-L-glutamine + alkylamine -> [protein]-N5-alkyl-L-glutamine + NH3
Substrates and products: [casein]-L-glutamine + alkylamine -> [casein]-N5-alkyl-L-glutamine + NH3
Metals and ions: Ca2+ (dependent on)
Inhibitors (-): EDTA (the enzyme is inhibited at 10 mM)
Function: physiological function (major and functional transglutaminas of Macrobrachium rosenbergii for haemolymph coagulation and also in spread of infection)
Expression: up-regulated (after infection with white spot syndrome baculovirus and Vibrio harveyi, the gene expression initially increases up to 24 h and then falls down)
Source tissue: brain; eyestalk; gill; heart (high activity); hemocyte (highest activity); hepatopancreas (high activity); intestine; no activity in blood plasma; muscle; pleopod; walking leg

Liu, S.; Wan, D.; Wang, M.; Madzak, C.; Du, G.; Chen, J. Overproduction of pro-transglutaminase from Streptomyces hygroscopicus in Yarrowia lipolytica and its biochemical characterization (2015), BMC Biotechnol., 15, 75.
Organisms: Streptomyces hygroscopicus, Streptomyces hygroscopicus WSH03-13
Natural substrates and products: [protein]-L-glutamine + alkylamine -> [protein]-N5-alkyl-L-glutamine + NH3 [Streptomyces hygroscopicus, Streptomyces hygroscopicus WSH03-13]
Substrates and products: N-Cbz-Gln-Gly + alkylamine -> ? + NH3 [Streptomyces hygroscopicus, Streptomyces hygroscopicus WSH03-13]
KM: 47 mM for N-Cbz-Gln-Gly (mutant enzyme N160Q, at pH 6.0 and 37°C) [Streptomyces hygroscopicus]; 48.4 mM for N-Cbz-Gln-Gly (mutant enzyme N160Q/N355Q, at pH 6.0 and 37°C) [Streptomyces hygroscopicus]; 54.7 mM for N-Cbz-Gln-Gly (mutant enzyme N355Q, at pH 6.0 and 37°C) [Streptomyces hygroscopicus]; 59.5 mM for N-Cbz-Gln-Gly (wild type enzyme, at pH 6.0 and 37°C) [Streptomyces hygroscopicus]
kcat: 16.6 s-1 for N-Cbz-Gln-Gly (mutant enzyme N160Q/N355Q, at pH 6.0 and 37°C) [Streptomyces hygroscopicus]; 23.8 s-1 for N-Cbz-Gln-Gly (mutant enzyme N355Q, at pH 6.0 and 37°C) [Streptomyces hygroscopicus]; 25.3 s-1 for N-Cbz-Gln-Gly (mutant enzyme N160Q, at pH 6.0 and 37°C) [Streptomyces hygroscopicus]; 31.5 s-1 for N-Cbz-Gln-Gly (wild type enzyme, at pH 6.0 and 37°C) [Streptomyces hygroscopicus]
Post-translational modification: glycoprotein [Streptomyces hygroscopicus]
Variants: N160Q (the mutant shows wild type activity) [Streptomyces hygroscopicus]; N160Q/N355Q (the mutant shows 57% activity compared to the wild type enzyme) [Streptomyces hygroscopicus]; N355Q (the mutant shows 147% activity compared to the wild type enzyme) [Streptomyces hygroscopicus]
Subunits: x * 43600, pro-enzyme, calculated from amino acid sequence [Streptomyces hygroscopicus]; x * 45000, pro-enzyme, SDS-PAGE [Streptomyces hygroscopicus]
Molecular weight: 43600 Da (x * 43600, pro-enzyme, calculated from amino acid sequence) [Streptomyces hygroscopicus]; 45000 Da (x * 45000, pro-enzyme, SDS-PAGE) [Streptomyces hygroscopicus]
pH optimum: 5-6 [Streptomyces hygroscopicus]
Temperature optimum: 45 °C [Streptomyces hygroscopicus]
Thermal stability: 37-50 °C (the half-life of the recombinant wild type pro-enzyme at 37°C reaches 34 min. The zymogen retains approximately 80% of the activity after incubation at 20°C for 30 min and is approximately inactivated after the same time at 50°C) [Streptomyces hygroscopicus]
Cloning: the pro-enzyme is expressed in Yarrowia lipolytica Po1g or Po1h strains [Streptomyces hygroscopicus]
Purification: Fractogel EMD SO3- column chromatography [Streptomyces hygroscopicus]

Salis, B.; Spinetti, G.; Scaramuzza, S.; Bossi, M.; Saccani Jotti, G.; Tonon, G.; Crobu, D.; Schrepfer, R. High-level expression of a recombinant active microbial transglutaminase in Escherichia coli (2015), BMC Biotechnol., 15, 84.
Organisms: Streptomyces mobaraensis
Natural substrates and products: [protein]-L-glutamine + alkylamine -> [protein]-N5-alkyl-L-glutamine + NH3
Substrates and products: Cbz-Gln-Gly + hydroxylamine -> Cbz-Gln(gamma-monohydroxamate)-Gly + NH3
Cloning: expressed in Escherichia coli K-12 cells
Purification: TSKgel SuperSW3000 gel filtration

Piacentini, M.; DEletto, M.; Farrace, M.G.; Rodolfo, C.; Del Nonno, F.; Ippolito, G.; Falasca, L. Characterization of distinct sub-cellular location of transglutaminase type II: changes in intracellular distribution in physiological and pathological states (2014), Cell Tissue Res., 358, 793-805.
Organisms: Homo sapiens
Natural substrates and products: [protein]-L-glutamine + alkylamine -> [protein]-N5-alkyl-L-glutamine + NH3
Localisation: endoplasmic reticulum; mitochondrion; nucleus
Source tissue: 2fTGH cell; HEK-293 cell; human embryonic kidney cell; neuroblastoma cell; SK-N-BE(2) cell

Badarau, E.; Wang, Z.; Rathbone, D.L.; Costanzi, A.; Thibault, T.; Murdoch, C.E.; El Alaoui, S.; Bartkeviciute, M.; Griffin, M. Development of potent and selective tissue transglutaminase inhibitors: their effect on TG2 function and application in pathological conditions (2015), Chem. Biol., 22, 1347-1361.
Organisms: Homo sapiens
Substrates and products: Cbz-Gln-Gly + alkylamine -> ?
Inhibitors (-): (2-tert-butoxy-2-oxoethyl)(dimethyl)sulfonium; (2-[[(1R)-3-[4-[(benzyloxy)carbonyl]piperazin-1-yl]-1-carboxy-3-oxopropyl]amino]-2-oxoethyl)(dimethyl)sulfanium bromide; (2-[[4-(methoxycarbonyl)benzyl]oxy]-2-oxoethyl)(dimethyl)sulfonium; (2-[[6-(methoxycarbonyl)naphthalen-2-yl]methoxy]-2-oxoethyl)(dimethyl)sulfonium; (naphthalen-2-yl)methyl 4-(N-acryloylglycyl)piperazine-1-carboxylate; (naphthalen-2-yl)methyl 4-[N-(bromoacetyl)glycyl]piperazine-1-carboxylate; 1-(ethenylsulfonyl)tricyclo[3.3.1.13,7]decane; 1-(tricyclo[3.3.1.13,7]dec-1-yl)prop-2-en-1-one; 2-(tricyclo[3.3.1.13,7]dec-1-yl)ethyl prop-2-enoate; 2-([2-[(3-[4-[(benzyloxy)carbonyl]piperazin-1-yl]-2,3-dioxopropyl)amino]-2-oxoethyl]sulfanyl)-1,3,4,5-tetramethyl-1H-imidazol-3-ium bromide; 2-bromo-1-(tricyclo[3.3.1.13,7]dec-1-yl)ethanone; 2-chloro-1-(tricyclo[3.3.1.13,7]dec-1-yl)ethanone; benzyl 4-[3-(acryloylamino)-2-oxopropanoyl]piperazine-1-carboxylate; benzyl 4-[3-[(ethenylsulfonyl)amino]-2-oxopropanoyl]piperazine-1-carboxylate; dimethyl[2-oxo-2-(tricyclo[3.3.1.13,7]dec-1-yl)ethyl]sulfonium; dimethyl[2-oxo-2-(tricyclo[3.3.1.13,7]dec-1-ylmethoxy)ethyl]sulfonium; dimethyl[2-oxo-2-[2-(tricyclo[3.3.1.13,7]dec-1-yl)ethoxy]ethyl]sulfonium; methyl 4-[(acryloyloxy)methyl]benzoate; methyl 4-[[(bromoacetyl)oxy]methyl]benzoate; methyl 6-[(acryloyloxy)methyl]naphthalene-2-carboxylate; methyl 6-[[(bromoacetyl)oxy]methyl]naphthalene-2-carboxylate; methyl 6-[[(chloroacetyl)oxy]methyl]naphthalene-2-carboxylate; N-(2-[4-[5-(dimethylamino)naphthalene-1-sulfonyl]piperazin-1-yl]-2-oxoethyl)prop-2-enamide; tricyclo[3.3.1.13,7]dec-1-ylmethyl bromoacetate; tricyclo[3.3.1.13,7]dec-1-ylmethyl prop-2-enoate; [2-[(2-[4-[5-(dimethylamino)naphthalene-1-sulfonyl]piperazin-1-yl]-2-oxoethyl)amino]-2-oxoethyl](dimethyl)sulfanium; [2-[(3-[4-[(benzyloxy)carbonyl]piperazin-1-yl]-2,3-dioxopropyl)amino]-2-oxoethyl](diethyl)sulfanium bromide; [2-[(3-[4-[(benzyloxy)carbonyl]piperazin-1-yl]-2,3-dioxopropyl)amino]-2-oxoethyl](dimethyl)sulfanium bromide
IC50: 0.0000021 mM for methyl 4-[[(bromoacetyl)oxy]methyl]benzoate (at pH 7.1, temperature not specified in the publication); 0.0000039 mM for 2-bromo-1-(tricyclo[3.3.1.13,7]dec-1-yl)ethanone (at pH 7.1, temperature not specified in the publication); 0.0000061 mM for N-(2-[4-[5-(dimethylamino)naphthalene-1-sulfonyl]piperazin-1-yl]-2-oxoethyl)prop-2-enamide (at pH 7.1, temperature not specified in the publication); 0.00000629 mM for tricyclo[3.3.1.13,7]dec-1-ylmethyl bromoacetate (at pH 7.1, temperature not specified in the publication); 0.00000665 mM for methyl 6-[[(chloroacetyl)oxy]methyl]naphthalene-2-carboxylate (at pH 7.1, temperature not specified in the publication); 0.00000875 mM for 2-chloro-1-(tricyclo[3.3.1.13,7]dec-1-yl)ethanone (at pH 7.1, temperature not specified in the publication); 0.000015 mM for methyl 6-[[(bromoacetyl)oxy]methyl]naphthalene-2-carboxylate (at pH 7.1, temperature not specified in the publication); 0.000029 mM for (naphthalen-2-yl)methyl 4-[N-(bromoacetyl)glycyl]piperazine-1-carboxylate (at pH 7.1, temperature not specified in the publication); 0.000125 mM for 1-(tricyclo[3.3.1.13,7]dec-1-yl)prop-2-en-1-one (at pH 7.1, temperature not specified in the publication); 0.000273 mM for (2-tert-butoxy-2-oxoethyl)(dimethyl)sulfonium (at pH 7.1, temperature not specified in the publication); 0.00038 mM for [2-[(2-[4-[5-(dimethylamino)naphthalene-1-sulfonyl]piperazin-1-yl]-2-oxoethyl)amino]-2-oxoethyl](dimethyl)sulfanium (at pH 7.1, temperature not specified in the publication); 0.00044 mM for (naphthalen-2-yl)methyl 4-(N-acryloylglycyl)piperazine-1-carboxylate (at pH 7.1, temperature not specified in the publication); 0.0007 mM for (2-[[(1R)-3-[4-[(benzyloxy)carbonyl]piperazin-1-yl]-1-carboxy-3-oxopropyl]amino]-2-oxoethyl)(dimethyl)sulfanium bromide (at pH 7.1, temperature not specified in the publication); 0.000775 mM for dimethyl[2-oxo-2-(tricyclo[3.3.1.13,7]dec-1-ylmethoxy)ethyl]sulfonium (at pH 7.1, temperature not specified in the publication); 0.000875 mM for 1-(ethenylsulfonyl)tricyclo[3.3.1.13,7]decane (at pH 7.1, temperature not specified in the publication); 0.000889 mM for dimethyl[2-oxo-2-(tricyclo[3.3.1.13,7]dec-1-yl)ethyl]sulfonium (at pH 7.1, temperature not specified in the publication); 0.0009 mM for 2-(tricyclo[3.3.1.13,7]dec-1-yl)ethyl prop-2-enoate (at pH 7.1, temperature not specified in the publication); 0.00107 mM for (naphthalen-2-yl)methyl 4-(N-acryloylglycyl)piperazine-1-carboxylate (at pH 7.1, temperature not specified in the publication); 0.0014 mM for [2-[(3-[4-[(benzyloxy)carbonyl]piperazin-1-yl]-2,3-dioxopropyl)amino]-2-oxoethyl](dimethyl)sulfanium bromide (at pH 7.1, temperature not specified in the publication); 0.0015 mM for (2-[[6-(methoxycarbonyl)naphthalen-2-yl]methoxy]-2-oxoethyl)(dimethyl)sulfonium (at pH 7.1, temperature not specified in the publication); 0.001625 mM for tricyclo[3.3.1.13,7]dec-1-ylmethyl prop-2-enoate (at pH 7.1, temperature not specified in the publication); 0.001725 mM for benzyl 4-[3-[(ethenylsulfonyl)amino]-2-oxopropanoyl]piperazine-1-carboxylate (at pH 7.1, temperature not specified in the publication); 0.00185 mM for [2-[(3-[4-[(benzyloxy)carbonyl]piperazin-1-yl]-2,3-dioxopropyl)amino]-2-oxoethyl](diethyl)sulfanium bromide (at pH 7.1, temperature not specified in the publication); 0.0021 mM for methyl 6-[(acryloyloxy)methyl]naphthalene-2-carboxylate (at pH 7.1, temperature not specified in the publication); 0.00315 mM for dimethyl[2-oxo-2-[2-(tricyclo[3.3.1.13,7]dec-1-yl)ethoxy]ethyl]sulfonium (at pH 7.1, temperature not specified in the publication); 0.0033 mM for (2-[[4-(methoxycarbonyl)benzyl]oxy]-2-oxoethyl)(dimethyl)sulfonium (at pH 7.1, temperature not specified in the publication); 0.005925 mM for benzyl 4-[3-(acryloylamino)-2-oxopropanoyl]piperazine-1-carboxylate (at pH 7.1, temperature not specified in the publication); 0.0063 mM for methyl 4-[(acryloyloxy)methyl]benzoate (at pH 7.1, temperature not specified in the publication); 0.1 mM for 2-([2-[(3-[4-[(benzyloxy)carbonyl]piperazin-1-yl]-2,3-dioxopropyl)amino]-2-oxoethyl]sulfanyl)-1,3,4,5-tetramethyl-1H-imidazol-3-ium bromide (at pH 7.1, temperature not specified in the publication)
Source tissue: HUVEC cell; NIH-3T3 cell

Karashima, T.; Furumura, M.; Ishii, N.; Ohyama, B.; Saruta, H.; Natsuaki, Y.; Nakama, T.; Ohata, C.; Tsuruta, D.; Hitomi, K.; Hashimoto, T. Distinct protein expression and activity of transglutaminases found in different epidermal tumors (2014), Exp. Dermatol., 23, 433-435.
Organisms: Homo sapiens
Natural substrates and products: [protein]-L-glutamine + alkylamine -> [protein]-N5-alkyl-L-glutamine + NH3
Localisation: cytoplasm (enzyme activity is found in cytoplasm predominantly at horn pearls); membrane (TG1 protein is expressed at inner side of cell membrane)
Source tissue: epidermis; keratinocyte; skin; squamous cell carcinoma cell

Fukui, M.; Kuramoto, K.; Yamasaki, R.; Shimizu, Y.; Itoh, M.; Kawamoto, T.; Hitomi, K. Identification of a highly reactive substrate peptide for transglutaminase 6 and its use in detecting transglutaminase activity in the skin epidermis (2013), FEBS J., 280, 1420-1429.
Organisms: Mus musculus
Natural substrates and products: [protein]-L-glutamine + alkylamine -> [protein]-N5-alkyl-L-glutamine + NH3
Substrates and products: DDWDAMDEQIWF + beta-casein -> ?; no activity with PPPYSFYNSRWV
Source tissue: cerebellum; cerebrum; epidermis; not expressed in liver, kidney, lung, instestine, heart, and stomach; skin; spleen; testis

Curro, M.; Gangemi, C.; Gugliandolo, A.; Risitano, R.; Ferlazzo, N.; Ientile, R.; Caccamo, D. Transglutaminase 2 is involved in homocysteine-induced activation of human THP-1 monocytes (2015), Free Radic. Res., 49, 299-308.
Organisms: Homo sapiens
Substrates and products: [protein]-gamma-glutamine + 5-(biotinamido) pentylamine -> ?
Inhibitors (-): R283 (specific inhibitor, i.e. 1,3-dimethyl-2-[(2-oxopropyl)thio]imidazolium chloride, complete inhibition at 0.25 mM)
Function: physiological function (transglutaminase 2 is involved in homocysteine-induced activation of human THP-1 monocytes)
Expression: up-regulated (the enzyme plays a key role in homocysteine-induced activation of THP-1 monocytes, involving oxidative as well as endoplasmic resticulum stress and inflammation)
Source tissue: monocyte; THP-1 cell
Subunits: x * 80000, SDS-PAGE
Molecular weight: 80000 Da (x * 80000, SDS-PAGE)

Le, B.V.; Nguyen, J.B.; Logarajah, S.; Wang, B.; Marcus, J.; Williams, H.P.; Catteruccia, F.; Baxter, R.H. Characterization of Anopheles gambiae transglutaminase 3 (AgTG3) and its native substrate plugin (2013), J. Biol. Chem., 288, 4844-4853.
Organisms: Anopheles gambiae
Natural substrates and products: plugin glutamine + alkylamine -> plugin N5-alkylglutamine + NH3 (preferred substrate)
Substrates and products: TVQQEL + alkylamine -> ?
Metals and ions: Ca2+ (dependent on)
Inhibitors (-): iodoacetamide (complete inhibition at 50 mM)
Subunits: homodimer (2 * 90000, SDS-PAGE)
Molecular weight: 90000 Da (2 * 90000, SDS-PAGE); 160000 Da (gel filtration)
Cloning: expressed in Escherichia coli Rosetta cells
Purification: HisTrap column chromatography, and Superdex 200 gel filtration

Boroughs, L.K.; Antonyak, M.A.; Cerione, R.A. A novel mechanism by which tissue transglutaminase activates signaling events that promote cell survival (2014), J. Biol. Chem., 289, 10115-10125.
Organisms: Mus musculus
Natural substrates and products: [protein]-L-glutamine + alkylamine -> [protein]-N5-alkyl-L-glutamine + NH3
Function: metabolism (the enzyme activates PI3-kinase); physiological function (the enzyme has an intrinsic capability to promote cell survival and contributes to oncogenesis)
Source tissue: NIH-3T3 cell
Cloning: expressed in HEK-293T cells

Yu, J.; Pian, Y.; Ge, J.; Guo, J.; Zheng, Y.; Jiang, H.; Hao, H.; Yuan, Y.; Jiang, Y.; Yang, M. Functional and structural characterization of the antiphagocytic properties of a novel transglutaminase from Streptococcus suis (2015), J. Biol. Chem., 290, 19081-19092.
Organisms: Streptococcus suis
Substrates and products: N-carbobenzoxy-Gln-Gly + cadaverine -> ?
Function: malfunction (enzyme inactivation significantly reduces the virulence of Streptococcus suis serotype 2 in a pig infection model and impairs its antiphagocytosis in human blood); physiological function (the enzyme is a virulence factor in Streptococcus suis serotype 2 with antiphagocytic activity)
Variants: C302A (the mutant shows dramatically decreasing activity compared to the wild type enzyme); D348A (the mutant shows dramatically decreasing activity compared to the wild type enzyme); H333A (the mutant shows dramatically decreasing activity compared to the wild type enzyme)
Subunits: homodimer
Crystal structure: hanging drop vapor diffusion method, using 0.2 M sodium chloride, 0.1 M HEPES, pH 7.2, 20% (w/v) polyethylene glycol 4000
Cloning: expressed in Escherichia coli BL21(DE3) cells
Purification: glutathione affinity column chromatography

Kloeck, C.; Herrera, Z.; Albertelli, M.; Khosla, C. Discovery of potent and specific dihydroisoxazole inhibitors of human transglutaminase 2 (2014), J. Med. Chem., 57, 9042-9064.
Organisms: Homo sapiens
Natural substrates and products: Cbz-Gln-Gly + alkylamine -> Cbz-Glu-Gly + NH3
Inhibitors (-): (2S,4R)-quinolin-3-ylmethyl 2-((((S)-3-bromo-4,5-dihydroisoxazol-5-yl)methyl)carbamoyl)-4-(2-hydroxybenzamido)pyrrolidine-1-carboxylate; (2S,4R)-quinolin-3-ylmethyl 2-((((S)-3-bromo-4,5-dihydroisoxazol-5-yl)methyl)carbamoyl)-4-(3-hydroxybenzamido)pyrrolidine-1-carboxylate; (2S,4R)-quinolin-3-ylmethyl 2-((((S)-3-bromo-4,5-dihydroisoxazol-5-yl)methyl)carbamoyl)-4-(4-hydroxybenzamido)pyrrolidine-1-carboxylate; (2S,4R)-quinolin-3-ylmethyl 2-((((S)-3-bromo-4,5-dihydroisoxazol-5-yl)methyl)carbamoyl)-4-(nicotinamido)pyrrolidine-1-carboxylate; (2S,4R)-quinolin-3-ylmethyl 2-((((S)-3-bromo-4,5-dihydroisoxazol-5-yl)methyl)carbamoyl)-4-(prop-2-yn-1-yloxy)pyrrolidine-1-carboxylate; (2S,4R)-quinolin-3-ylmethyl 2-((((S)-3-bromo-4,5-dihydroisoxazol-5-yl)methyl)carbamoyl)-4-(pyrazine-2-carboxamido)-pyrrolidine-1-carboxylate; (2S,4R)-quinolin-3-ylmethyl 2-((((S)-3-bromo-4,5-dihydroisoxazol-5-yl)methyl)carbamoyl)-4-fluoropyrrolidine-1-carboxylate; (2S,4R)-quinolin-3-ylmethyl 2-((((S)-3-bromo-4,5-dihydroisoxazol-5-yl)methyl)carbamoyl)-4-hydroxypyrrolidine-1-carboxylate; (2S,4R)-quinolin-3-ylmethyl 2-((((S)-3-bromo-4,5-dihydroisoxazol-5-yl)methyl)carbamoyl)-4-methoxypyrrolidine-1-carboxylate; (2S,4R)-quinolin-3-ylmethyl 2-((((S)-3-bromo-4,5-dihydroisoxazol-5-yl)methyl)carbamoyl)-4-phenylpyrrolidine-1-carboxylate; (2S,4R)-quinolin-3-ylmethyl 4-(benzyloxy)-2-((((S)-3-bromo-4,5-dihydroisoxazol-5-yl)methyl)carbamoyl)pyrrolidine-1-carboxylate; (2S,4R)-quinolin-3-ylmethyl 4-amino-2-((((S)-3-bromo-4,5-dihydroisoxazol-5-yl)methyl)carbamoyl)pyrrolidine-1-carboxylate; (2S,4R)-quinolin-3-ylmethyl 4-benzamido-2-((((S)-3-bromo-4,5-dihydroisoxazol-5-yl)methyl)carbamoyl)pyrrolidine-1-carboxylate; (2S,4R)-quinolin-3-ylmethyl 4-benzyl-2-((((S)-3-bromo-4,5-dihydroisoxazol-5-yl)methyl)carbamoyl)pyrrolidine-1-carboxylate; (2S,4S)-quinolin-3-ylmethyl 2-((((S)-3-bromo-4,5-dihydroisoxazol-5-yl)methyl)carbamoyl)-4-(2-hydroxyphenyl)pyrrolidine-1-carboxylate; (2S,4S)-quinolin-3-ylmethyl 2-((((S)-3-bromo-4,5-dihydroisoxazol-5-yl)methyl)carbamoyl)-4-(3-chlorophenyl)pyrrolidine-1-carboxylate; (2S,4S)-quinolin-3-ylmethyl 2-((((S)-3-bromo-4,5-dihydroisoxazol-5-yl)methyl)carbamoyl)-4-(3-hydroxyphenyl)pyrrolidine-1-carboxylate; (2S,4S)-quinolin-3-ylmethyl 2-((((S)-3-bromo-4,5-dihydroisoxazol-5-yl)methyl)carbamoyl)-4-(4-chlorophenyl)pyrrolidine-1-carboxylate; (2S,4S)-quinolin-3-ylmethyl 2-((((S)-3-bromo-4,5-dihydroisoxazol-5-yl)methyl)carbamoyl)-4-(4-hydroxyphenyl)pyrrolidine-1-carboxylate; (2S,4S)-quinolin-3-ylmethyl 2-((((S)-3-bromo-4,5-dihydroisoxazol-5-yl)methyl)carbamoyl)-4-(5-fluoro-1H-indol-3-yl)pyrrolidine-1-carboxylate; (2S,4S)-quinolin-3-ylmethyl 2-((((S)-3-bromo-4,5-dihydroisoxazol-5-yl)methyl)carbamoyl)-4-fluoropyrrolidine-1-carboxylate; (2S,4S)-quinolin-3-ylmethyl 2-((((S)-3-bromo-4,5-dihydroisoxazol-5-yl)methyl)carbamoyl)-4-phenylpyrrolidine-1-carboxylate; (R)-quinolin-3-ylmethyl 3-((((S)-3-bromo-4,5-dihydroisoxazol-5-yl)methyl)carbamoyl)pyrrolidine-1-carboxylate; (S)-(1-methyl-1H-benzo[d]imidazol-2-yl)methyl 2-((((S)-3-bromo-4,5-dihydro-isoxazol-5-yl)methyl)carbamoyl)pyrrolidine-1-carboxylate; (S)-(1H-benzo[d]imidazol-2-yl)methyl 2-((((S)-3-bromo-4,5-dihydroisoxazol-5-yl)methyl)carbamoyl)pyrrolidine-1-carboxylate; (S)-(R)-1-(naphthalen-2-yl)ethyl 2-((((S)-3-bromo-4,5-dihydroisoxazol-5-yl)methyl)carbamoyl)pyrrolidine-1-carboxylate; (S)-(R)-1-(quinolin-3-yl)ethyl 2-((((S)-3-bromo-4,5-dihydroisoxazol-5-yl)methyl)carbamoyl)pyrrolidine-1-carboxylate; (S)-(S)-1-(naphthalen-2-yl)ethyl 2-((((S)-3-bromo-4,5-dihydroisoxazol-5-yl)methyl)carbamoyl)pyrrolidine-1-carboxylate; (S)-2,3-dimethoxybenzyl 2-((((S)-3-bromo-4,5-dihydroisoxazol-5-yl)methyl)carbamoyl)pyrrolidine-1-carboxylate; (S)-3-(benzyloxy)benzyl 2-((((S)-3-bromo-4,5-dihydroisoxazol-5-yl)methyl)carbamoyl)pyrrolidine-1-carboxylate; (S)-3-fluorobenzyl 2-((((S)-3-bromo-4,5-dihydroisoxazol-5-yl)-methyl)carbamoyl)pyrrolidine-1-carboxylate; (S)-4-ethynylbenzyl 2-((((S)-3-bromo-4,5-dihydroisoxazol-5-yl)-methyl)carbamoyl)pyrrolidine-1-carboxylate
Inhibitors (-): (S)-benzyl 2-((((S)-3-bromo-4,5-dihydroisoxazol-5-yl)methyl)-carbamoyl)pyrrolidine-1-carboxylate; (S)-N-(((S)-3-bromo-4,5-dihydroisoxazol-5-yl)methyl)pyrrolidine-2-carboxamide; (S)-prop-2-yn-1-yl 2-((((S)-3-bromo-4,5-dihydroisoxazol-5-yl)-methyl)carbamoyl)pyrrolidine-1-carboxylate; (S)-pyridin-2-ylmethyl 2-((((S)-3-bromo-4,5-dihydroisoxazol-5-yl)-methyl)carbamoyl)pyrrolidine-1-carboxylate; (S)-pyridin-3-ylmethyl 2-((((S)-3-bromo-4,5-dihydroisoxazol-5-yl)-methyl)carbamoyl)pyrrolidine-1-carboxylate; (S)-pyridin-4-ylmethyl 2-((((S)-3-bromo-4,5-dihydroisoxazol-5-yl)-methyl)carbamoyl)pyrrolidine-1-carboxylate; (S)-quinolin-3-ylmethyl 2-((((S)-3-bromo-4,5-dihydroisoxazol-5-yl)methyl)-carbamoyl)-4-phenyl-2,5-dihydro-1H-pyrrole-1-carboxylate; (S)-quinolin-3-ylmethyl 2-((((S)-3-bromo-4,5-dihydroisoxazol-5-yl)methyl)carbamoyl)-2-methylpyrrolidine-1-carboxylate; (S)-quinolin-3-ylmethyl 2-((((S)-3-bromo-4,5-dihydroisoxazol-5-yl)methyl)carbamoyl)azetidine-1-carboxylate; (S)-quinolin-3-ylmethyl 2-((((S)-3-bromo-4,5-dihydroisoxazol-5-yl)methyl)carbamoyl)piperidine-1-carboxylate; (S)-quinolin-3-ylmethyl 2-(2-((((S)-3-bromo-4,5-dihydroisoxazol-5-yl)methyl)amino)-2-oxoethyl)pyrrolidine-1-carboxylate; (S)-quinolin-3-ylmethyl 3-((((S)-3-bromo-4,5-dihydroisoxazol-5-yl)methyl)-carbamoyl)-3,4-dihydro-1H-pyrido[3,4-b]indole-2(9H)-carboxylate; (S)-quinolin-4-ylmethyl 2-((((S)-3-bromo-4,5-dihydroisoxazol-5-yl)methyl)carbamoyl)pyrrolidine-1-carboxylate; (S)-quinoxalin-2-ylmethyl 2-((((S)-3-bromo-4,5-dihydroisoxazol-5-yl)methyl)carbamoyl)pyrrolidine-1-carboxylate; (S)-tert-butyl 2-((((S)-3-bromo-4,5-dihydroisoxazol-5-yl)methyl)-carbamoyl)pyrrolidine-1-carboxylate; 1-(((3R,5S)-5-((((S)-3-bromo-4,5-dihydroisoxazol-5-yl)methyl)-carbamoyl)-1-((quinolin-3-ylmethoxy)carbonyl)pyrrolidin-3-yl)-carbamoyl)cyclobutanecarboxylic acid; ERW1041E (i.e. (S)-quinolin-3-ylmethyl 2-((((S)-3-bromo-4,5-dihydroisoxazol-5-yl)methyl)carbamoyl)pyrrolidine-1-carboxylate); ERW1069 (i.e. ((S)-1-((((S)-3-bromo-4,5-dihydroisoxazol-5-yl)methyl)amino)-3-(5-fluoro-1H-indol-3-yl)-1-oxopropan-2-yl)carbamate)
KM: 5.9 mM for CBz-Gln-Gly (at pH 7.2 and 37°C)
kcat: 0.088 s-1 for CBz-Gln-Gly (at pH 7.2 and 37°C)
Cloning: expressed in Escherichia coli Rosetta 2 pLysS cells
Purification: Ni-NTA column chromatography and HiTrap Q column chromatography

Li, H.; Zhang, L.; Cui, Y.; Luo, X.; Xue, C.; Wang, S.; Jiao, Y.; Zhang, S.; Liu, W.; Fan, R.; Du, M.; Yi, H.; Han, X. Characterization of recombinant Zea mays transglutaminase expressed in Pichia pastoris and its impact on full and non-fat yoghurts (2014), J. Sci. Food Agric., 94, 1225-1230.
Organisms: Zea mays
Natural substrates and products: [protein]-L-glutamine + alkylamine -> [protein]-N5-alkyl-L-glutamine + NH3
Substrates and products: dansyl-CAD + casein -> ?
pH stability: 3-10 (the enzyme is stable over a broad pH range of 5.0 to 8.0 at -20°C for 12 h. At pH 9.0-10.0, the residual activity is almost 60% and the activity declines rapidly under acidic conditions (pH 3.0-5.0))
Thermal stability: 30-50 °C (the enzyme is stable after incubation for 30 min below 50°C. Purified enzyme maintains almost full activity after incubation at 30°C for 30 min and retains about 80% of its initial activity after incubation at 40°C for the same time. The activity decreases dramatically when the enzyme is incubated above 50°C)
Cloning: expressed in Pichia pastoris

Kikuta, A.; Furukawa, E.; Ogawa, R.; Suganuma, N.; Saitoh, M.; Nishimaki, T.; Katsumura, T.; Oota, H.; Kawamoto, T.; Tatsukawa, H.; Hashimoto, H.; Hitomi, K. biochemical characterization of medaka (Oryzias latipes) transglutaminases, OlTGK1 and OlTGK2, as orthologues of human keratinocyte-type transglutaminase (2015), PLoS ONE, 10, e0144194.
Organisms: Oryzias latipes
Natural substrates and products: [protein]-L-glutamine + alkylamine -> [protein]-N5-alkyl-L-glutamine + NH3
Substrates and products: [casein]-L-glutamine + biotin-labeled pentylamine -> ? + NH3
Metals and ions: Ca2+ (required)
Source tissue: epidermis; intervertebral disk; pancreas (isoform TGK1); pharyngeal tooth; skin
Subunits: x * 100000, isoform TGK2, SDS-PAGE; x * 80000, isoform TGK1, SDS-PAGE
Molecular weight: 80000 Da (x * 80000, isoform TGK1, SDS-PAGE); 100000 Da (x * 100000, isoform TGK2, SDS-PAGE)
Cloning: expressed in Escherichia coli BL21(DE3)LysS cells
Purification: Talon column chromatography and Superdex 200 gel filtration

Fang, J.Y.; Tan, S.J.; Yang, Z.; Tayag, C.; Han, B. Tumor bioengineering using a transglutaminase crosslinked hydrogel (2014), PLoS ONE, 9, e105616.
Organisms: Homo sapiens
Natural substrates and products: [protein]-L-glutamine + alkylamine -> [protein]-N5-alkyl-L-glutamine + NH3
Inhibitors (-): GTP
Subunits: monomer (1 * 80000, SDS-PAGE); monomer (1 * 78520, including the C-terminal His-tag and GTP, calculated from amino acid sequence); monomer (1 * 78570, multiangle light scattering)
Molecular weight: 78520 Da (1 * 78520, including the C-terminal His-tag and GTP, calculated from amino acid sequence); 78570 Da (1 * 78570, multiangle light scattering); 80000 Da (1 * 80000, SDS-PAGE)
Crystal structure: hanging drop vapor diffusion method, using 20 mM MES at pH 6.8, 200 mM sodium chloride, 20 mM MgCl2, 6% (w/v) PEG 3350, 5 mM dithiothreitol, and 24% (v/v) glycerol
Cloning: expressed in Escherichia coli BL21(DE3) cells
Purification: Ni-NTA affinity resin column chromatography, Mono Q column chromatography, and Superdex 200 gel filtration

Christensen, B.; Zachariae, E.D.; Scavenius, C.; Thybo, M.; Callesen, M.M.; Kloverpris, S.; Oxvig, C.; Enghild, J.J.; Sorensen, E.S. Identification of transglutaminase reactive residues in human osteopontin and their role in polymerization (2014), PLoS ONE, 9, e113650.
Organisms: Cavia porcellus
Natural substrates and products: [protein]-L-glutamine + alkylamine -> [protein]-N5-alkyl-L-glutamine + NH3
Substrates and products: [osteopontin]-L-glutamine + 5-(biotinamido)pentylamine -> ?; [osteopontin]-L-glutamine + biotinyl-TVQQEL-OH -> ?

Rickert, M.; Strop, P.; Lui, V.; Melton-Witt, J.; Farias, S.E.; Foletti, D.; Shelton, D.; Pons, J.; Rajpal, A. Production of soluble and active microbial transglutaminase in Escherichia coli for site-specific antibody drug conjugation (2016), Protein Sci., 25, 442-455.
Organisms: Streptomyces mobaraensis
Natural substrates and products: [protein]-L-glutamine + alkylamine -> [protein]-N5-alkyl-L-glutamine + NH3
Substrates and products: Z-Gln-Gly + alkylamine -> ?
Variants: D20A (the mutant shows reduced activity compared to the wild type enzyme); E29A (the mutant shows about 60% reduced activity compared to the wild type enzyme); I24A (the mutant shows reduced activity compared to the wild type enzyme); L16A (the mutant shows wild type activity); L27A (the mutant shows about 40% reduced activity compared to the wild type enzyme); N23A (the mutant shows about 50% reduced activity compared to the wild type enzyme); N25A (the mutant shows reduced activity compared to the wild type enzyme); N28A (the mutant shows about 45% reduced activity compared to the wild type enzyme); V21A (the mutant shows about wild type activity); Y10A (the mutant shows reduced activity compared to the wild type enzyme); Y14A (the mutant shows wild type activity)
Subunits: x * 40000, SDS-PAGE; x * 39198, mass spectrometry; x * 39200, calculated from amino acid sequence
Molecular weight: 39198 Da (x * 39198, mass spectrometry); 39200 Da (x * 39200, calculated from amino acid sequence); 40000 Da (x * 40000, SDS-PAGE)
Cloning: expressed in Escherichia coli BL21(DE3) cells
Purification: Ni-NTA column chromatography and Superdex 200 gel filtration

Wilhelmus, M.M.; de Jager, M.; Smit, A.B.; van der Loo, R.J.; Drukarch, B. Catalytically active tissue transglutaminase colocalises with Abeta pathology in Alzheimers disease mouse models (2016), Sci. Rep., 6, 20569.
Organisms: Mus musculus
Natural substrates and products: [amyloid-beta]-L-glutamine + alkylamine -> [amyloid-beta]-N5-alkyl-L-glutamine + NH3
Substrates and products: [T26 protein]-L-glutamine + 5-(biotinamido)-pentylamine -> [T26 protein]-N5-pentyl-L-glutamine + biotin
Metals and ions: Ca2+ (dependent on)
Inhibitors (-): Z-DON-Val-Pro-Leu-OMe (irreversible inhibitor)
Function: physiological function (the enzyme is associated with amyloid-beta deposits and lesion-associated astrocytes in Alzheimer's disease)
Source tissue: brain

Enzyme: EC 2.3.2.13: protein-glutamine gamma-glutamyltransferase.
Kanchan 2013, Protein: TGM2 (P21980)
Kanchan 2013, Names used: TG2; transglutaminase 2
Fernandes 2015, Names used: TGL; transglutaminase
Arockiaraj 2013, Protein: A0A024GWU1
Arockiaraj 2013, Names used: TGase; transglutaminase
Liu 2015, Protein: D9J009 [Streptomyces hygroscopicus, Streptomyces hygroscopicus WSH03-13]
Liu 2015, Names used: TGase [Streptomyces hygroscopicus]; transglutaminase [Streptomyces hygroscopicus]
Salis 2015, Protein: mtg (Q2VI01)
Salis 2015, Names used: microbial transglutaminase; MTGase; protein-glutamine gamma-glutamyltransferase
Piacentini 2014, Names used: TG2; transglutaminase 2; transglutaminase type II
Badarau 2015, Names used: TG2; transglutaminase
Karashima 2014, Names used: TG1 (isoform); TG2 (isoform); transglutaminase
Fukui 2013, Names used: TG6; transglutaminase 6
Curro 2015, Names used: TG2; transglutaminase 2
Le 2013, Names used: TG3; transglutaminase 3
Boroughs 2014, Names used: tissue transglutaminase; tTG
Yu 2015, Protein: A5JSJ3 (serotype 2)
Yu 2015, Names used: TGase; transglutaminase
Kloeck 2014, Names used: TG2; transglutaminase 2
Li 2014, Names used: protein-glutamine gamma-glutamyltransferase; TGase; transglutaminase
Kikuta 2015, Protein: A0A0S3Q197, A0A0S3Q1B1
Kikuta 2015, Names used: TGK1 (isoform); TGK2 (isoform); transglutaminase
Fang 2014, Names used: TG2; transglutaminase2
Christensen 2014, Names used: TG2; tissue transglutaminase
Rickert 2016, Names used: microbial transglutaminase; MTGase; protein-glutamine gamma-glutamyltransferase
Wilhelmus 2016, Names used: tissue transglutaminase; tTG